Type: protein
Organism: Homo sapiens

Curated causal relations that act on it:
1. NTS (Neurotensin/neuromedin N) up-regulates [this protein] by binding.
  Evidence (PMID 1331689; Homo sapiens, ovary): The rat neurotensin receptor cdna sequence was transfected in chinese hamster ovary cells and cellular clones which stably express the corresponding protein were isolated and characterized. The scatchard analysis of the specific binding of [3h]neurotensin indicated a kd value of 0.45 +/- 0.08 nm and a bmax value of 3.27 +/- 0.29 pmol/mg of protein. ...Neurotensin Stimulated the phosphoinositides hydrolysis
2. GRK2 (G protein-coupled receptor kinase 2) up-regulates the activity of [this protein] by phosphorylation.
  Evidence (PMID 26120872; Homo sapiens): Here we report the unique phosphorylation of [this protein] by GRK2 and GRK5, which belong to the GRK2 and GRK4 subfamilies, respectively.
3. GRK5 (G protein-coupled receptor kinase 5) up-regulates the activity of [this protein] by phosphorylation.
  Evidence (PMID 26120872; Homo sapiens): Here we report the unique phosphorylation of [this protein] by GRK2 and GRK5, which belong to the GRK2 and GRK4 subfamilies, respectively.

Regulated entity: NTSR1
Identifier: P30989
Protein name: Neurotensin receptor type 1